Proposed model of combining cynaroside with TKI to targeted therapy for TNBC
Combinatorial inhibition of IGF2BP3-regulated receptor tyrosine kinases offers a new therapeutic strategy for triple-negative breast cancer. Zi-Wen Wang, et al. J Exp Clin Cancer Res. 2026;45(NA). PMC13088498, F8

A proposed model of combining cynaroside with TKI to targeted therapy for TNBC. IGF2BP3 could coordinate the expression of multiple RTKs in an m6A-dependent manner and thus be the key point to address EGFR inhibitor resistance in TNBC. Cynaroside was screened to block IGF2BP3-mRNA interactions and inhibit RTK mRNA stability, splicing or translation. By combining cynaroside with TKIs, the phosphorylation level of PI3K, MAPK and Jak pathways were decreased and affected TNBC progression

Text mining of the figure suggests these Homo sapiens genes: EGFR, ALK, IGF2BP3, STAT3, MTOR
